# Muscimol
KEGG compound C08311

Properties:
- Formula: C4H6N2O2
- Exact mass: 114.0429
- Mol weight: 114.10

Classification:
- Natural toxins > Fungal toxins > Mushroom toxins > Alkaloids

Cross-references:
- CAS: 2763-96-4
- PubChem: 10509
- ChEBI: 7035
- KNApSAcK: C00001423
- J-GLOBAL: J7.909J
